Target: CSTF3
Organism: Homo sapiens
Identifier: Q12996
Protein name: Cleavage stimulation factor subunit 3

Regulation collected from pathway and interaction resources:
- E2F4 (Transcription factor E2F4) activates CSTF3 [ACSN, SPIKE; PMID 15782160, 18319725]
- Signalling regulators without a cited paper, each activates CSTF3: CLP1, CPSF7, NUDT21, PCF11 [Wang]
- Binding partners, no direction known: CSTF1 [HINT, HPRD, Wang; PMID 29186539, 35177536, 10669729]; CSTF2 [HINT, HPRD, SPIKE, Wang; PMID 10669729, 35177536, 16713569]

Intercellular roles and location: intracellular